4-Hydroxycinnamyl aldehyde <=> Caffeic aldehyde
KEGG reaction R06579

[Equation]
4-Hydroxycinnamyl aldehyde <=> Caffeic aldehyde

[Compounds]
  4-Hydroxycinnamyl aldehyde (C05608, C9H8O2)
  Caffeic aldehyde (C10945, C9H8O3)

[Substrate-product pairs]
  4-Hydroxycinnamyl aldehyde / Caffeic aldehyde (RC00046)

[Pathways]
  Phenylpropanoid biosynthesis (map00940)
  Biosynthesis of secondary metabolites (map01110)

[Enzymes]
  (EC 1.14.13.-)

[Comment]
  enzyme not yet characterized
